Organism: Homo sapiens

Regulation collected from pathway and interaction resources:
1. BIRC6+RPS27A complex activates [this gene product] [SIGNOR; PMID 34199813]
2. BIRC6+UBA52 complex activates [this gene product] [SIGNOR; PMID 34199813]
3. BIRC6+UBB complex activates [this gene product] [SIGNOR; PMID 34199813]
4. BIRC6+UBC complex activates [this gene product] [SIGNOR; PMID 34199813]
5. RPS27A+UBE2A complex activates [this gene product] [SIGNOR; PMID 34199813]
6. RPS27A+UBE2B complex activates [this gene product] [SIGNOR; PMID 34199813]
7. RPS27A+UBE2C complex activates [this gene product] [SIGNOR; PMID 34199813]
8. RPS27A+UBE2D1 complex activates [this gene product] [SIGNOR; PMID 34199813]
9. RPS27A+UBE2D2 complex activates [this gene product] [SIGNOR; PMID 34199813]
10. RPS27A+UBE2D3 complex activates [this gene product] [SIGNOR; PMID 34199813]
11. RPS27A+UBE2D4 complex activates [this gene product] [SIGNOR; PMID 34199813]
12. RPS27A+UBE2E1 complex activates [this gene product] [SIGNOR; PMID 34199813]
13. RPS27A+UBE2E2 complex activates [this gene product] [SIGNOR; PMID 34199813]
14. RPS27A+UBE2E3 complex activates [this gene product] [SIGNOR; PMID 34199813]
15. RPS27A+UBE2G1 complex activates [this gene product] [SIGNOR; PMID 34199813]
16. RPS27A+UBE2G2 complex activates [this gene product] [SIGNOR; PMID 34199813]
17. RPS27A+UBE2H complex activates [this gene product] [SIGNOR; PMID 34199813]
18. RPS27A+UBE2I complex activates [this gene product] [SIGNOR; PMID 34199813]
19. RPS27A+UBE2J1 complex activates [this gene product] [SIGNOR; PMID 34199813]
20. RPS27A+UBE2J2 complex activates [this gene product] [SIGNOR; PMID 34199813]
21. RPS27A+UBE2K complex activates [this gene product] [SIGNOR; PMID 34199813]
22. RPS27A+UBE2L3 complex activates [this gene product] [SIGNOR; PMID 34199813]
23. RPS27A+UBE2L5 complex activates [this gene product] [SIGNOR; PMID 34199813]
24. RPS27A+UBE2L6 complex activates [this gene product] [SIGNOR; PMID 34199813]
25. RPS27A+UBE2M complex activates [this gene product] [SIGNOR; PMID 34199813]
26. RPS27A+UBE2N complex activates [this gene product] [SIGNOR; PMID 34199813]
27. RPS27A+UBE2NL complex activates [this gene product] [SIGNOR; PMID 34199813]
28. RPS27A+UBE2Q1 complex activates [this gene product] [SIGNOR; PMID 34199813]
29. RPS27A+UBE2Q2 complex activates [this gene product] [SIGNOR; PMID 34199813]
30. RPS27A+UBE2R2 complex activates [this gene product] [SIGNOR; PMID 34199813]
31. RPS27A+UBE2S complex activates [this gene product] [SIGNOR; PMID 34199813]
32. RPS27A+UBE2T complex activates [this gene product] [SIGNOR; PMID 34199813]
33. RPS27A+UBE2U complex activates [this gene product] [SIGNOR; PMID 34199813]
34. RPS27A+UBE2V1 complex activates [this gene product] [SIGNOR; PMID 34199813]
35. RPS27A+UBE2V2 complex activates [this gene product] [SIGNOR; PMID 34199813]
36. RPS27A+UBE2W complex activates [this gene product] [SIGNOR; PMID 34199813]
37. RPS27A+UBE2Z complex activates [this gene product] [SIGNOR; PMID 34199813]
38. UBA52+UBE2A complex activates [this gene product] [SIGNOR; PMID 34199813]
39. UBA52+UBE2B complex activates [this gene product] [SIGNOR; PMID 34199813]
40. UBA52+UBE2C complex activates [this gene product] [SIGNOR; PMID 34199813]
41. UBA52+UBE2D1 complex activates [this gene product] [SIGNOR; PMID 34199813]
42. UBA52+UBE2D2 complex activates [this gene product] [SIGNOR; PMID 34199813]
43. UBA52+UBE2D3 complex activates [this gene product] [SIGNOR; PMID 34199813]
44. UBA52+UBE2D4 complex activates [this gene product] [SIGNOR; PMID 34199813]
45. UBA52+UBE2E1 complex activates [this gene product] [SIGNOR; PMID 34199813]
46. UBA52+UBE2E2 complex activates [this gene product] [SIGNOR; PMID 34199813]
47. UBA52+UBE2E3 complex activates [this gene product] [SIGNOR; PMID 34199813]
48. UBA52+UBE2G1 complex activates [this gene product] [SIGNOR; PMID 34199813]
49. UBA52+UBE2G2 complex activates [this gene product] [SIGNOR; PMID 34199813]
50. UBA52+UBE2H complex activates [this gene product] [SIGNOR; PMID 34199813]
51. UBA52+UBE2I complex activates [this gene product] [SIGNOR; PMID 34199813]
52. UBA52+UBE2J1 complex activates [this gene product] [SIGNOR; PMID 34199813]
53. UBA52+UBE2J2 complex activates [this gene product] [SIGNOR; PMID 34199813]
54. UBA52+UBE2K complex activates [this gene product] [SIGNOR; PMID 34199813]
55. UBA52+UBE2L3 complex activates [this gene product] [SIGNOR; PMID 34199813]
56. UBA52+UBE2L5 complex activates [this gene product] [SIGNOR; PMID 34199813]
57. UBA52+UBE2L6 complex activates [this gene product] [SIGNOR; PMID 34199813]
58. UBA52+UBE2M complex activates [this gene product] [SIGNOR; PMID 34199813]
59. UBA52+UBE2N complex activates [this gene product] [SIGNOR; PMID 34199813]
60. UBA52+UBE2NL complex activates [this gene product] [SIGNOR; PMID 34199813]
61. UBA52+UBE2Q1 complex activates [this gene product] [SIGNOR; PMID 34199813]
62. UBA52+UBE2Q2 complex activates [this gene product] [SIGNOR; PMID 34199813]
63. UBA52+UBE2R2 complex activates [this gene product] [SIGNOR; PMID 34199813]
64. UBA52+UBE2S complex activates [this gene product] [SIGNOR; PMID 34199813]
65. UBA52+UBE2T complex activates [this gene product] [SIGNOR; PMID 34199813]
66. UBA52+UBE2U complex activates [this gene product] [SIGNOR; PMID 34199813]
67. UBA52+UBE2V1 complex activates [this gene product] [SIGNOR; PMID 34199813]
68. UBA52+UBE2V2 complex activates [this gene product] [SIGNOR; PMID 34199813]
69. UBA52+UBE2W complex activates [this gene product] [SIGNOR; PMID 34199813]
70. UBA52+UBE2Z complex activates [this gene product] [SIGNOR; PMID 34199813]
71. UBB+UBE2A complex activates [this gene product] [SIGNOR; PMID 34199813]
72. UBB+UBE2B complex activates [this gene product] [SIGNOR; PMID 34199813]
73. UBB+UBE2C complex activates [this gene product] [SIGNOR; PMID 34199813]
74. UBB+UBE2D1 complex activates [this gene product] [SIGNOR; PMID 34199813]
75. UBB+UBE2D2 complex activates [this gene product] [SIGNOR; PMID 34199813]
76. UBB+UBE2D3 complex activates [this gene product] [SIGNOR; PMID 34199813]
77. UBB+UBE2D4 complex activates [this gene product] [SIGNOR; PMID 34199813]
78. UBB+UBE2E1 complex activates [this gene product] [SIGNOR; PMID 34199813]
79. UBB+UBE2E2 complex activates [this gene product] [SIGNOR; PMID 34199813]
80. UBB+UBE2E3 complex activates [this gene product] [SIGNOR; PMID 34199813]
81. UBB+UBE2G1 complex activates [this gene product] [SIGNOR; PMID 34199813]
82. UBB+UBE2G2 complex activates [this gene product] [SIGNOR; PMID 34199813]
83. UBB+UBE2H complex activates [this gene product] [SIGNOR; PMID 34199813]
84. UBB+UBE2I complex activates [this gene product] [SIGNOR; PMID 34199813]
85. UBB+UBE2J1 complex activates [this gene product] [SIGNOR; PMID 34199813]
86. UBB+UBE2J2 complex activates [this gene product] [SIGNOR; PMID 34199813]
87. UBB+UBE2K complex activates [this gene product] [SIGNOR; PMID 34199813]
88. UBB+UBE2L3 complex activates [this gene product] [SIGNOR; PMID 34199813]
89. UBB+UBE2L5 complex activates [this gene product] [SIGNOR; PMID 34199813]
90. UBB+UBE2L6 complex activates [this gene product] [SIGNOR; PMID 34199813]
91. UBB+UBE2M complex activates [this gene product] [SIGNOR; PMID 34199813]
92. UBB+UBE2N complex activates [this gene product] [SIGNOR; PMID 34199813]
93. UBB+UBE2NL complex activates [this gene product] [SIGNOR; PMID 34199813]
94. UBB+UBE2Q1 complex activates [this gene product] [SIGNOR; PMID 34199813]
95. UBB+UBE2Q2 complex activates [this gene product] [SIGNOR; PMID 34199813]
96. UBB+UBE2R2 complex activates [this gene product] [SIGNOR; PMID 34199813]
97. UBB+UBE2S complex activates [this gene product] [SIGNOR; PMID 34199813]
98. UBB+UBE2T complex activates [this gene product] [SIGNOR; PMID 34199813]
99. UBB+UBE2U complex activates [this gene product] [SIGNOR; PMID 34199813]
100. UBB+UBE2V1 complex activates [this gene product] [SIGNOR; PMID 34199813]
101. UBB+UBE2V2 complex activates [this gene product] [SIGNOR; PMID 34199813]
102. UBB+UBE2W complex activates [this gene product] [SIGNOR; PMID 34199813]
103. UBB+UBE2Z complex activates [this gene product] [SIGNOR; PMID 34199813]
104. UBC+UBE2A complex activates [this gene product] [SIGNOR; PMID 34199813]
105. UBC+UBE2B complex activates [this gene product] [SIGNOR; PMID 34199813]
106. UBC+UBE2C complex activates [this gene product] [SIGNOR; PMID 34199813]
107. UBC+UBE2D1 complex activates [this gene product] [SIGNOR; PMID 34199813]
108. UBC+UBE2D2 complex activates [this gene product] [SIGNOR; PMID 34199813]
109. UBC+UBE2D3 complex activates [this gene product] [SIGNOR; PMID 34199813]
110. UBC+UBE2D4 complex activates [this gene product] [SIGNOR; PMID 34199813]
111. UBC+UBE2E1 complex activates [this gene product] [SIGNOR; PMID 34199813]
112. UBC+UBE2E2 complex activates [this gene product] [SIGNOR; PMID 34199813]
113. UBC+UBE2E3 complex activates [this gene product] [SIGNOR; PMID 34199813]
114. UBC+UBE2G1 complex activates [this gene product] [SIGNOR; PMID 34199813]
115. UBC+UBE2G2 complex activates [this gene product] [SIGNOR; PMID 34199813]
116. UBC+UBE2H complex activates [this gene product] [SIGNOR; PMID 34199813]
117. UBC+UBE2I complex activates [this gene product] [SIGNOR; PMID 34199813]
118. UBC+UBE2J1 complex activates [this gene product] [SIGNOR; PMID 34199813]
119. UBC+UBE2J2 complex activates [this gene product] [SIGNOR; PMID 34199813]
120. UBC+UBE2K complex activates [this gene product] [SIGNOR; PMID 34199813]
121. UBC+UBE2L3 complex activates [this gene product] [SIGNOR; PMID 34199813]
122. UBC+UBE2L5 complex activates [this gene product] [SIGNOR; PMID 34199813]
123. UBC+UBE2L6 complex activates [this gene product] [SIGNOR; PMID 34199813]
124. UBC+UBE2M complex activates [this gene product] [SIGNOR; PMID 34199813]
125. UBC+UBE2N complex activates [this gene product] [SIGNOR; PMID 34199813]
126. UBC+UBE2NL complex activates [this gene product] [SIGNOR; PMID 34199813]
127. UBC+UBE2Q1 complex activates [this gene product] [SIGNOR; PMID 34199813]
128. UBC+UBE2Q2 complex activates [this gene product] [SIGNOR; PMID 34199813]
129. UBC+UBE2R2 complex activates [this gene product] [SIGNOR; PMID 34199813]
130. UBC+UBE2S complex activates [this gene product] [SIGNOR; PMID 34199813]
131. UBC+UBE2T complex activates [this gene product] [SIGNOR; PMID 34199813]
132. UBC+UBE2U complex activates [this gene product] [SIGNOR; PMID 34199813]
133. UBC+UBE2V1 complex activates [this gene product] [SIGNOR; PMID 34199813]
134. UBC+UBE2V2 complex activates [this gene product] [SIGNOR; PMID 34199813]
135. UBC+UBE2W complex activates [this gene product] [SIGNOR; PMID 34199813]
136. UBC+UBE2Z complex activates [this gene product] [SIGNOR; PMID 34199813]
137. FOXP3 (Forkhead box protein P3) regulates transcription of [this gene product] [HTRIdb; PMID 20554955]
138. Binding partners, no direction known: UBE2D2 [BioGRID, HINT, Lit-BM-17; PMID 35246518, 26656854, 19690564]; UBE2N [HINT, Lit-BM-17; PMID 26656854, 19690564]

Intercellular roles and location: intracellular

Target: ARK2C
Identifier: Q6ZSG1
Protein name: E3 ubiquitin-protein ligase ARK2C